Pathway figure: MicroRNA biogenesis pathways in cancer
Paper: MicroRNA biogenesis pathways in cancer. Shuibin Lin, et al. Nat Rev Cancer. ;15(6):321-333. PMC4859809, F2
Automatic matches of the figure's words to Homo sapiens gene names (unchecked): DROSHA, IL1A, DGCR8, ATF1, XPO1, ATF4, ATF2, ATF3, DICER1

Caption: Mutations of the microRNA (miRNA) biogenesis pathway genes identified in cancer are summarized and represented by their relative locations in the protein and the type of mutation. The detailed mutational information (mutation locations, mutation types and tumour types) is provided in . ATF, armadillo-type fold; DGCR8, DiGeorge syndrome critical region 8; Dimer, dimerization domain; dsRBD, double-stranded RNA-binding domain; IBN_N, importin-β amino-terminal domain; NLS, nuclear localization signal; PAZ, Piwi–Argonaute–Zwille domain; RNase, ribonuclease; pre-miRNA, precursor miRNA; TRBP, transactivation-responsive RNA-binding protein; WW, WW domain (also known as WWP-repeating motif); XPO1, exportin 1/importin β-like domain; XPO5, exportin 5.
